RTN4RL1: pathway-derived functional interactions
Reactome functional interaction network. Organism: Homo sapiens.

RTN4RL1 is acted on by [catalysis] GPLD1.